BZW1P1 (Homo sapiens): relations recorded in Comparative Toxicogenomics Database

BZW1P1 is affected by N-methyl-4-phenylpyridinium [PMID 24810058].